Organism: Neisseria meningitidis serogroup B (strain ATCC BAA-335 / MC58)

Sub-pathway: D-ribose 5-phosphate from D-ribulose 5-phosphate (non-oxidative stage)
Step 1 of 1: Ribose-5-phosphate isomerase A, gene rpiA (NMB1511), UniProt Q9JYM6, EC 5.3.1.6
  aldehydo-D-ribose 5-phosphate = D-ribulose 5-phosphate [RHEA:14657]
  Evidence for the pathway: by sequence model

Sub-pathway: D-glyceraldehyde 3-phosphate and beta-D-fructose 6-phosphate from D-ribose 5-phosphate and D-xylulose 5-phosphate (non-oxidative stage)
Step 2 of 3: Transaldolase, gene tal (NMB0351), UniProt Q9K139, EC 2.2.1.2
  D-sedoheptulose 7-phosphate + D-glyceraldehyde 3-phosphate = D-erythrose 4-phosphate + beta-D-fructose 6-phosphate [RHEA:17053]
  Location: Cytoplasm
  Function: Transaldolase involved in the non-oxidative phase in the pentose phosphate pathway. Catalyzes the reversible conversion of sedoheptulose-7-phosphate and D-glyceraldehyde 3-phosphate into erythrose-4-phosphate and beta-D-fructose 6-phosphate. Transaldolase is important for the balance of metabolites in the pentose-phosphate pathway.
  Evidence for the pathway: by sequence model

Sub-pathway: D-ribulose 5-phosphate from D-glucose 6-phosphate (oxidative stage)
Step 2 of 3: 6-phosphogluconolactonase, gene pgl (NMB1391), UniProt P63337, EC 3.1.1.31
  6-phospho-D-glucono-1,5-lactone + H2O = 6-phospho-D-gluconate + H(+) [RHEA:12556]

Pathway: pentose phosphate pathway (carbohydrate degradation) in Neisseria meningitidis serogroup B (strain ATCC BAA-335 / MC58).
